Itgb2 (MGI:MGI:96611)
Organism: Mus musculus
Type: Gene Ontology causal activity model

Annotated activities:
- Itgb2 acts causally upstream of or within integrin-mediated signaling pathway [PMID 15249579]
- Itgb2 acts causally upstream of or within cell-cell adhesion [PMID 16093349]
- Itgb2 acts causally upstream of or within activated T cell proliferation [PMID 15210787]
- Itgb2 acts causally upstream of or within cell adhesion [PMID 10528208]
- Itgb2 acts causally upstream of or within neutrophil chemotaxis [PMID 10528208]
- Itgb2 acts causally upstream of or within cellular extravasation [PMID 10528208]
Other statements:
- Itgb2 (located in cell surface (part of neutrophil)) [PMID 17023661]
- Itgb2 (located in cell surface) [PMID 23620790]
- Itgb2 (located in membrane (part of T cell)) [PMID 10601245]
- Itgb2 (located in membrane raft (part of T cell)) [PMID 10601245]
- Itgb2 (part of signaling receptor complex) [PMID 23382219]